Pathway figure: The de novo pathway for the semi-vitamin nicotinamide is also the immune tolerance pathway, and is closely connected to serotonin synthesis and social signaling
Paper: Big Brains, Meat, Tuberculosis, and the Nicotinamide Switches: Co-Evolutionary Relationships with Modern Repercussions?. Adrian C. Williams, et al. Int J Tryptophan Res. 2013;6:73-88. PMC3825668, F1

Caption: The de novo pathway for the semi-vitamin nicotinamide is also the immune tolerance pathway, and is closely connected to serotonin synthesis and social signaling. This may be a homeostatic circuit that supports energy and nicotinamide/tryptophan acquisition, and responsive internal solutions such as autophagy and symbionts that supply nicotinamide and NAD(H), or, pseudo-symbionts such as cancer that sink nicotinamide excesses, as do metabolic and inflammatory syndromes, but they lead to longer term toxicity.Abbreviations: SIRTs, sirtuins; PARPs, poly(ADP ribose polymerase); cADP, cyclic adenosine diphosphate; ARTs, T-cell ADP ribosyl-transferase; NNMT, nicotinamide-N-methyl-transferase.
